Model of potential cobalamin precursor exchange among UCC community members
Underlying mechanisms for syntrophic metabolism of essential enzyme cofactors in microbial communities. Margaret F Romine, et al. ISME J. 2017 Jun;11(6):1434-1446. PMC5437353, F3

Model of potential cobalamin precursor exchange among UCC community members. The two types of B12 producers (adenylylcobamide versus adenosylcobinamide) are shown at the top and the auxotrophs are shown at the bottom. Intermediates that are predicted to be salvaged are shown in the middle; HBA, hydrogenobyrinic acid; Cbr, cobyrinate a,c-diamide; Cby, cobyrate; Cbi-GDP, cobinamide-guanosine diphosphate. Arrows between intermediates depict the order (earliest to latest from left to right) in which they enter the cobalamin biosynthetic pathway. Pseudo-B12 (PsB12) has an adenine rather than a 5,6-dimethylbenzimidazole (DMB) at the alpha-axial ligand position. Note that auxotrophs at the far bottom right are unable to make use of precursors produced by the cyanobacteria.
